Candidate Homo sapiens genes, from OCR of the figure and alias matching: MSN, CCNE1, EGFR
Candidate Mus musculus genes, from OCR of the figure and alias matching: Msn, Ccne1, Egfr

Caption: In healthy ISCs and enterocytes, the Hpo Wts kinase cascade (homologous to the MST LATS kinase cascade in mammals) suppresses Yki activity. Upon intestinal damage Wts is inactivated, in part by JNK signalling, resulting in Yki activation. Yki activation in enterocytes leads to expression and secretion of Upd protein, a Jak Stat ligand, and Egfr ligands, which promote non-autonomous ISC proliferation in a paracrine manner. Yki activation in ISCs results in expression of cyclin E1, bantam and diap1, promoting autonomous ISC proliferation and survival. In enteroblasts, Msn activates Wts in a Hpo-independent manner, and therefore negatively regulates Yki. Egfr, epidermal growth factor receptor; Hpo, Hippo; ISC, intestinal stem cell; LATS, large tumour suppressor; Msn, misshapen; MST, mammalian ste20-like kinase; Upd, unpaired; Wts, warts; Yki, transcriptional co-activator yorkie.
Paper: The Hippo pathway in intestinal regeneration and disease. Audrey W. Hong, et al. Nat Rev Gastroenterol Hepatol. ;13(6):324-337. PMC5642988, F2
Pathway figure: The Hippo pathway in intestinal regeneration and disease
